A compound

## Properties
Formula: C16H17NO3
Exact mass: 271.1208
Mol weight: 271.31

## Reactions
4'-O-Methylnorbelladine + [Reduced NADPH---hemoprotein reductase] + Oxygen <=> this compound + [Oxidized NADPH---hemoprotein reductase] + 2 H2O (R11483, EC 1.14.19.50)
this compound <=> (4aR,10bS)-Normaritidine (R11754)
this compound <=> Elwesine (R11756)

## Pathways
Isoquinoline alkaloid biosynthesis (map00950)
Biosynthesis of secondary metabolites (map01110)

Name of this compound: (4aR,10bS)-Noroxomaritidine
KEGG compound C21406

## Cross-references
PubChem: 328082949
ChEBI: 136560
